A KEGG ortholog group

[Pathways]
- Peroxisome - yeast (map04149)

[Functional classification]
- KEGG Orthology (KO) > Brite Hierarchies > Protein families: genetic information processing > Membrane trafficking
- Membrane trafficking > Autophagy > Pexophagy > Other pexophagy associated proteins

This ortholog is peroxin-15.
KEGG ortholog K22260
Symbol: PEX15

[Genes in model organisms]
- Saccharomyces cerevisiae (budding yeast): PEX15

[Cross-references]
- TC: 3.A.20.1

[References]
- Elgersma Y et al. Overexpression of Pex15p, a phosphorylated peroxisomal integral membrane protein required for peroxisome assembly in S.cerevisiae, causes proliferation of the endoplasmic reticulum membrane. EMBO J 16:7326-41 (1997) PMID:9405362
